Organism: Homo sapiens
Category: Metabolite Pathway / Drug Action

## Steps
1. Adenosine triphosphate => Adenosine monophosphate + Pyrophosphate

## Regulation
Inhibition (-): Paromomycin inhibits bacterial ribosome; Bacterial Ribosome (rplS) [Cytoplasm]; Paromomycin [Cytoplasm]

## Linked pathways
Paromomycin inhibits bacterial ribosome

## Proteins
Bacterial Ribosome (rplS, P0A7K6)

## Metabolites
Adenosine monophosphate; Adenosine triphosphate; Paromomycin; Pyrophosphate

## Summary
Paromomycin (also known as Aminosidin) is an antimicrobial that can be used for treatment of various parasitic infections. By binding to the A site of ribosomal RNA complexes, paramomycin can lead to production of incorrect polypeptide chain in bacteria, which cause incorrect protein production and eventually, the death of bacteria. Therefore, paramomycin can kill bacteria by inhibiting their protein synthesis that lead to bacterial death.

## References
PMID 60235

Pathway: Paromomycin Action Pathway (SMP0000714, PW000691)